Keratan sulfate degradation in Homo sapiens
Subsystem of Human-GEM, a genome-scale metabolic model of Homo sapiens. It holds 76 reactions and 13 genes.

1. alpha-L-fucosidase (keratan sulfate I) (MAR07373), EC 3.2.1.51
   H2O + keratan sulfate I -> 6-deoxy-L-galactose + keratan sulfate I, degradation product 1  (extracellular)
   Genes: FUCA2 or FUCA1

2. alpha-L-fucosidase (keratan sulfate I) (MAR07375), EC 3.2.1.51
   H2O + keratan sulfate I -> 6-deoxy-L-galactose + keratan sulfate I, degradation product 1  (lysosome)
   Genes: FUCA2 or FUCA1

3. aspartylglucosaminidase (keratan sulfate I, degradation product 1) (MAR07376), EC 3.5.1.26
   H2O + keratan sulfate I, degradation product 1 -> [protein]-L-asparagine + keratan sulfate I, degradation product 2  (lysosome)
   Genes: AGA

4. endo-beta-N-acetylglucosaminidase (keratan sulfate I, degradation product 2) (MAR07377), EC 3.2.1.96
   H2O + keratan sulfate I, degradation product 2 -> keratan sulfate I, degradation product 3 + N-acetylglucosamine  (lysosome)
   Genes: ENGASE

5. N-acetylgalactosamine-6-sulfatase (keratan sulfate I, degradation product 3) (MAR07378), EC 3.1.6.4, 3.2.1.18, 3.2.1.23, 3.4.16.5
   H2O + keratan sulfate I, degradation product 3 -> keratan sulfate I, degradation product 4 + N-acetylneuraminate  (lysosome)
   Genes: CTSA and GALNS and GLB1 and NEU1

6. N-acetylgalactosamine-6-sulfatase (keratan sulfate I, degradation product 4) (MAR07379), EC 3.1.6.4, 3.2.1.18, 3.2.1.23, 3.4.16.5
   H2O + keratan sulfate I, degradation product 4 -> H+ + keratan sulfate I, degradation product 5 + sulfate  (lysosome)
   Genes: CTSA and GALNS and GLB1 and NEU1

7. N-acetylgalactosamine-6-sulfatase (keratan sulfate I, degradation product 5) (MAR07380), EC 3.1.6.4, 3.2.1.18, 3.2.1.23, 3.4.16.5
   2 H2O + keratan sulfate I, degradation product 5 -> 2 galactose + keratan sulfate I, degradation product 6  (lysosome)
   Genes: CTSA and GALNS and GLB1 and NEU1

8. glucosamine (N-acetyl)-6-sulfatase (keratan sulfate I, degradation product 6) (MAR07381), EC 3.1.6.14
   H2O + keratan sulfate I, degradation product 6 -> H+ + keratan sulfate I, degradation product 7 + sulfate  (lysosome)
   Genes: GNS

9. beta-N-acetylhexosaminidase (keratan sulfate I, degradation product 7) (MAR07383), EC 3.2.1.52
   2 H2O + keratan sulfate I, degradation product 7 -> keratan sulfate I, degradation product 8 + 2 N-acetylglucosamine  (lysosome)
   Genes: HEXB or HEXD or HEXA

10. N-acetylgalactosamine-6-sulfatase (keratan sulfate I, degradation product 8) (MAR07384), EC 3.1.6.4, 3.2.1.18, 3.2.1.23, 3.4.16.5
   H2O + keratan sulfate I, degradation product 8 -> galactose + keratan sulfate I, degradation product 9  (lysosome)
   Genes: CTSA and GALNS and GLB1 and NEU1

11. glucosamine (N-acetyl)-6-sulfatase (keratan sulfate I, degradation product 9) (MAR07385), EC 3.1.6.14
   H2O + keratan sulfate I, degradation product 9 -> H+ + keratan sulfate I, degradation product 10 + sulfate  (lysosome)
   Genes: GNS

12. beta-N-acetylhexosaminidase (keratan sulfate I, degradation product 10) (MAR07386), EC 3.2.1.52
   H2O + keratan sulfate I, degradation product 10 -> keratan sulfate I, degradation product 11 + N-acetylglucosamine  (lysosome)
   Genes: HEXB or HEXD or HEXA

13. N-acetylgalactosamine-6-sulfatase (keratan sulfate I, degradation product 11) (MAR07388), EC 3.1.6.4, 3.2.1.18, 3.2.1.23, 3.4.16.5
   H2O + keratan sulfate I, degradation product 11 -> galactose + keratan sulfate I, degradation product 12  (lysosome)
   Genes: CTSA and GALNS and GLB1 and NEU1

14. glucosamine (N-acetyl)-6-sulfatase (keratan sulfate I, degradation product 12) (MAR07389), EC 3.1.6.14
   H2O + keratan sulfate I, degradation product 12 -> H+ + keratan sulfate I, degradation product 13 + sulfate  (lysosome)
   Genes: GNS

15. beta-N-acetylhexosaminidase (keratan sulfate I, degradation product 13) (MAR07390), EC 3.2.1.52
   H2O + keratan sulfate I, degradation product 13 -> keratan sulfate I, degradation product 14 + N-acetylglucosamine  (lysosome)
   Genes: HEXB or HEXD or HEXA

16. N-acetylgalactosamine-6-sulfatase (keratan sulfate I, degradation product 14) (MAR07392), EC 3.1.6.4, 3.2.1.18, 3.2.1.23, 3.4.16.5
   H2O + keratan sulfate I, degradation product 14 -> galactose + keratan sulfate I, degradation product 15  (lysosome)
   Genes: CTSA and GALNS and GLB1 and NEU1

17. glucosamine (N-acetyl)-6-sulfatase (keratan sulfate I, degradation product 15) (MAR07393), EC 3.1.6.14
   H2O + keratan sulfate I, degradation product 15 -> H+ + keratan sulfate I, degradation product 16 + sulfate  (lysosome)
   Genes: GNS

18. beta-N-acetylhexosaminidase (keratan sulfate I, degradation product 16) (MAR07394), EC 3.2.1.52
   H2O + keratan sulfate I, degradation product 16 -> keratan sulfate I, degradation product 17 + N-acetylglucosamine  (lysosome)
   Genes: HEXB or HEXD or HEXA

19. N-acetylgalactosamine-6-sulfatase (keratan sulfate I, degradation product 17) (MAR07396), EC 3.1.6.4, 3.2.1.18, 3.2.1.23, 3.4.16.5
   H2O + keratan sulfate I, degradation product 17 -> galactose + keratan sulfate I, degradation product 18  (lysosome)
   Genes: CTSA and GALNS and GLB1 and NEU1

20. glucosamine (N-acetyl)-6-sulfatase (keratan sulfate I, degradation product 18) (MAR07397), EC 3.1.6.14
   H2O + keratan sulfate I, degradation product 18 -> H+ + keratan sulfate I, degradation product 19 + sulfate  (lysosome)
   Genes: GNS

21. beta-N-acetylhexosaminidase (keratan sulfate I, degradation product 19) (MAR07399), EC 3.2.1.52
   H2O + keratan sulfate I, degradation product 19 -> keratan sulfate I, degradation product 20 + N-acetylglucosamine  (lysosome)
   Genes: HEXB or HEXD or HEXA

22. N-acetylgalactosamine-6-sulfatase (keratan sulfate I, degradation product 20) (MAR07400), EC 3.1.6.4, 3.2.1.18, 3.2.1.23, 3.4.16.5
   H2O + keratan sulfate I, degradation product 20 -> galactose + keratan sulfate I, degradation product 21  (lysosome)
   Genes: CTSA and GALNS and GLB1 and NEU1

23. glucosamine (N-acetyl)-6-sulfatase (keratan sulfate I, degradation product 21) (MAR07401), EC 3.1.6.14
   H2O + keratan sulfate I, degradation product 21 -> H+ + keratan sulfate I, degradation product 22 + sulfate  (lysosome)
   Genes: GNS

24. beta-N-acetylhexosaminidase (keratan sulfate I, degradation product 22) (MAR07402), EC 3.2.1.52
   H2O + keratan sulfate I, degradation product 22 -> keratan sulfate I, degradation product 23 + N-acetylglucosamine  (lysosome)
   Genes: HEXB or HEXD or HEXA

25. N-acetylgalactosamine-6-sulfatase (keratan sulfate I, degradation product 23) (MAR07404), EC 3.1.6.4, 3.2.1.18, 3.2.1.23, 3.4.16.5
   H2O + keratan sulfate I, degradation product 23 -> galactose + keratan sulfate I, degradation product 24  (lysosome)
   Genes: CTSA and GALNS and GLB1 and NEU1

26. glucosamine (N-acetyl)-6-sulfatase (keratan sulfate I, degradation product 24) (MAR07405), EC 3.1.6.14
   H2O + keratan sulfate I, degradation product 24 -> H+ + keratan sulfate I, degradation product 25 + sulfate  (lysosome)
   Genes: GNS

27. beta-N-acetylhexosaminidase (keratan sulfate I, degradation product 25) (MAR07406), EC 3.2.1.52
   H2O + keratan sulfate I, degradation product 25 -> keratan sulfate I, degradation product 26 + N-acetylglucosamine  (lysosome)
   Genes: HEXB or HEXD or HEXA

28. N-acetylgalactosamine-6-sulfatase (keratan sulfate I, degradation product 26) (MAR07408), EC 3.1.6.4, 3.2.1.18, 3.2.1.23, 3.4.16.5
   H2O + keratan sulfate I, degradation product 26 -> galactose + keratan sulfate I, degradation product 27  (lysosome)
   Genes: CTSA and GALNS and GLB1 and NEU1

29. glucosamine (N-acetyl)-6-sulfatase (keratan sulfate I, degradation product 27) (MAR07409), EC 3.1.6.14
   H2O + keratan sulfate I, degradation product 27 -> H+ + keratan sulfate I, degradation product 28 + sulfate  (lysosome)
   Genes: GNS

30. beta-N-acetylhexosaminidase (keratan sulfate I, degradation product 28) (MAR07410), EC 3.2.1.52
   H2O + keratan sulfate I, degradation product 28 -> keratan sulfate I, degradation product 29 + N-acetylglucosamine  (lysosome)
   Genes: HEXB or HEXD or HEXA

31. N-acetylgalactosamine-6-sulfatase (keratan sulfate I, degradation product 29) (MAR07412), EC 3.1.6.4, 3.2.1.18, 3.2.1.23, 3.4.16.5
   H2O + keratan sulfate I, degradation product 29 -> galactose + keratan sulfate I, degradation product 30  (lysosome)
   Genes: CTSA and GALNS and GLB1 and NEU1

32. glucosamine (N-acetyl)-6-sulfatase (keratan sulfate I, degradation product 30) (MAR07413), EC 3.1.6.14
   H2O + keratan sulfate I, degradation product 30 -> H+ + keratan sulfate I, degradation product 31 + sulfate  (lysosome)
   Genes: GNS

33. beta-N-acetylhexosaminidase (keratan sulfate I, degradation product 31) (MAR07414), EC 3.2.1.52
   H2O + keratan sulfate I, degradation product 31 -> keratan sulfate I, degradation product 32 + N-acetylglucosamine  (lysosome)
   Genes: HEXB or HEXD or HEXA

34. N-acetylgalactosamine-6-sulfatase (keratan sulfate I, degradation product 32) (MAR07416), EC 3.1.6.4, 3.2.1.18, 3.2.1.23, 3.4.16.5
   H2O + keratan sulfate I, degradation product 32 -> galactose + keratan sulfate I, degradation product 33  (lysosome)
   Genes: CTSA and GALNS and GLB1 and NEU1

35. glucosamine (N-acetyl)-6-sulfatase (keratan sulfate I, degradation product 33) (MAR07417), EC 3.1.6.14
   H2O + keratan sulfate I, degradation product 33 -> H+ + keratan sulfate I, degradation product 34 + sulfate  (lysosome)
   Genes: GNS

36. beta-N-acetylhexosaminidase (keratan sulfate I, degradation product 34) (MAR07419), EC 3.2.1.52
   H2O + keratan sulfate I, degradation product 34 -> keratan sulfate I, degradation product 35 + N-acetylglucosamine  (lysosome)
   Genes: HEXB or HEXD or HEXA

37. N-acetylgalactosamine-6-sulfatase (keratan sulfate I, degradation product 35) (MAR07420), EC 3.1.6.4, 3.2.1.18, 3.2.1.23, 3.4.16.5
   H2O + keratan sulfate I, degradation product 35 -> galactose + keratan sulfate I, degradation product 36  (lysosome)
   Genes: CTSA and GALNS and GLB1 and NEU1

38. glucosamine (N-acetyl)-6-sulfatase (keratan sulfate I, degradation product 36) (MAR07421), EC 3.1.6.14
   H2O + keratan sulfate I, degradation product 36 -> H+ + keratan sulfate I, degradation product 37 + sulfate  (lysosome)
   Genes: GNS

39. beta-N-acetylhexosaminidase (keratan sulfate I, degradation product 37) (MAR07422), EC 3.2.1.52
   H2O + keratan sulfate I, degradation product 37 -> keratan sulfate I, degradation product 38 + N-acetylglucosamine  (lysosome)
   Genes: HEXB or HEXD or HEXA

40. N-acetylgalactosamine-6-sulfatase (keratan sulfate I, degradation product 38) (MAR07424), EC 3.1.6.4, 3.2.1.18, 3.2.1.23, 3.4.16.5
   H2O + keratan sulfate I, degradation product 38 -> galactose + keratan sulfate I, degradation product 39  (lysosome)
   Genes: CTSA and GALNS and GLB1 and NEU1

41. beta-N-acetylhexosaminidase (keratan sulfate I, degradation product 39) (MAR07425), EC 3.2.1.52
   H2O + keratan sulfate I, degradation product 39 -> keratan sulfate I, degradation product 40 + N-acetylglucosamine  (lysosome)
   Genes: HEXB or HEXD or HEXA

42. N-acetylgalactosamine-6-sulfatase (keratan sulfate I, degradation product 40) (MAR07426), EC 3.1.6.4, 3.2.1.18, 3.2.1.23, 3.4.16.5
   H2O + keratan sulfate I, degradation product 40 -> galactose + keratan sulfate I, degradation product 41  (lysosome)
   Genes: CTSA and GALNS and GLB1 and NEU1

43. beta-N-acetylhexosaminidase (keratan sulfate I, degradation product 41) (MAR07427), EC 3.2.1.52
   H2O + keratan sulfate I, degradation product 41 -> (alpha-D-mannosyl)2-beta-D-mannosyl-N-acetylglucosamine + N-acetylglucosamine  (lysosome)
   Genes: HEXB or HEXD or HEXA

44. beta-N-acetylhexosaminidase (keratan sulfate I, degradation product 36) (MAR07423), EC 3.2.1.52
   2 H2O + keratan sulfate I, degradation product 36 -> H+ + keratan sulfate I, degradation product 38 + N-acetylglucosamine + sulfate  (lysosome)
   Genes: HEXB or HEXD or HEXA

45. beta-N-acetylhexosaminidase (keratan sulfate I, degradation product 33) (MAR07418), EC 3.2.1.52
   2 H2O + keratan sulfate I, degradation product 33 -> H+ + keratan sulfate I, degradation product 35 + N-acetylglucosamine + sulfate  (lysosome)
   Genes: HEXB or HEXD or HEXA

46. beta-N-acetylhexosaminidase (keratan sulfate I, degradation product 30) (MAR07415), EC 3.2.1.52
   2 H2O + keratan sulfate I, degradation product 30 -> H+ + keratan sulfate I, degradation product 32 + N-acetylglucosamine + sulfate  (lysosome)
   Genes: HEXB or HEXD or HEXA

47. beta-N-acetylhexosaminidase (keratan sulfate I, degradation product 27) (MAR07411), EC 3.2.1.52
   2 H2O + keratan sulfate I, degradation product 27 -> H+ + keratan sulfate I, degradation product 29 + N-acetylglucosamine + sulfate  (lysosome)
   Genes: HEXB or HEXD or HEXA

48. beta-N-acetylhexosaminidase (keratan sulfate I, degradation product 24) (MAR07407), EC 3.2.1.52
   2 H2O + keratan sulfate I, degradation product 24 -> H+ + keratan sulfate I, degradation product 26 + N-acetylglucosamine + sulfate  (lysosome)
   Genes: HEXB or HEXD or HEXA

49. beta-N-acetylhexosaminidase (keratan sulfate I, degradation product 21) (MAR07403), EC 3.2.1.52
   2 H2O + keratan sulfate I, degradation product 21 -> H+ + keratan sulfate I, degradation product 23 + N-acetylglucosamine + sulfate  (lysosome)
   Genes: HEXB or HEXD or HEXA

50. beta-N-acetylhexosaminidase (keratan sulfate I, degradation product 18) (MAR07398), EC 3.2.1.52
   2 H2O + keratan sulfate I, degradation product 18 -> H+ + keratan sulfate I, degradation product 20 + N-acetylglucosamine + sulfate  (lysosome)
   Genes: HEXB or HEXD or HEXA

51. beta-N-acetylhexosaminidase (keratan sulfate I, degradation product 15) (MAR07395), EC 3.2.1.52
   2 H2O + keratan sulfate I, degradation product 15 -> H+ + keratan sulfate I, degradation product 17 + N-acetylglucosamine + sulfate  (lysosome)
   Genes: HEXB or HEXD or HEXA

52. beta-N-acetylhexosaminidase (keratan sulfate I, degradation product 12) (MAR07391), EC 3.2.1.52
   2 H2O + keratan sulfate I, degradation product 12 -> H+ + keratan sulfate I, degradation product 14 + N-acetylglucosamine + sulfate  (lysosome)
   Genes: HEXB or HEXD or HEXA

53. beta-N-acetylhexosaminidase (keratan sulfate I, degradation product 9) (MAR07387), EC 3.2.1.52
   2 H2O + keratan sulfate I, degradation product 9 -> H+ + keratan sulfate I, degradation product 11 + N-acetylglucosamine + sulfate  (lysosome)
   Genes: HEXB or HEXD or HEXA

54. beta-N-acetylhexosaminidase (keratan sulfate I, degradation product 6) (MAR07382), EC 3.2.1.52
   3 H2O + keratan sulfate I, degradation product 6 -> H+ + keratan sulfate I, degradation product 8 + 2 N-acetylglucosamine + sulfate  (lysosome)
   Genes: HEXB or HEXD or HEXA

55. N-acetylgalactosamine-6-sulfatase (keratan sulfate II (core 2-linked)) (MAR07455), EC 3.1.6.4, 3.2.1.18, 3.2.1.23, 3.4.16.5
   H2O + keratan sulfate II (core 2-linked) -> keratan sulfate II (core 2-linked), degradation product 1 + N-acetylneuraminate  (lysosome)
   Genes: CTSA and GALNS and GLB1 and NEU1

56. N-acetylgalactosamine-6-sulfatase (keratan sulfate II (core 2-linked), degradation product 1) (MAR07456), EC 3.1.6.4, 3.2.1.18, 3.2.1.23, 3.4.16.5
   H2O + keratan sulfate II (core 2-linked), degradation product 1 -> H+ + keratan sulfate II (core 2-linked), degradation product 2 + sulfate  (lysosome)
   Genes: CTSA and GALNS and GLB1 and NEU1

57. N-acetylgalactosamine-6-sulfatase (keratan sulfate II (core 2-linked), degradation product 2) (MAR07457), EC 3.1.6.4, 3.2.1.18, 3.2.1.23, 3.4.16.5
   2 H2O + keratan sulfate II (core 2-linked), degradation product 2 -> 2 galactose + keratan sulfate II (core 2-linked), degradation product 3  (lysosome)
   Genes: CTSA and GALNS and GLB1 and NEU1

58. glucosamine (N-acetyl)-6-sulfatase (keratan sulfate II (core 2-linked), degradation product 3) (MAR07458), EC 3.1.6.14
   H2O + keratan sulfate II (core 2-linked), degradation product 3 -> H+ + keratan sulfate II (core 2-linked), degradation product 4 + sulfate  (lysosome)
   Genes: GNS

59. beta-N-acetylhexosaminidase (keratan sulfate II (core 2-linked), degradation product 4) (MAR07460), EC 3.2.1.52
   H2O + keratan sulfate II (core 2-linked), degradation product 4 -> keratan sulfate II (core 2-linked), degradation product 5 + N-acetylglucosamine  (lysosome)
   Genes: HEXB or HEXD or HEXA

60. N-acetylgalactosamine-6-sulfatase (keratan sulfate II (core 2-linked), degradation product 5) (MAR07461), EC 3.1.6.4, 3.2.1.18, 3.2.1.23, 3.4.16.5
   H2O + keratan sulfate II (core 2-linked), degradation product 5 -> galactose + keratan sulfate II (core 2-linked), degradation product 6  (lysosome)
   Genes: CTSA and GALNS and GLB1 and NEU1

61. beta-N-acetylhexosaminidase (keratan sulfate II (core 2-linked), degradation product 6) (MAR07462), EC 3.2.1.52
   2 H2O + keratan sulfate II (core 2-linked), degradation product 6 -> H+ + keratan sulfate II (core 2-linked), degradation product 8 + N-acetylglucosamine + sulfate  (lysosome)
   Genes: HEXB or HEXD or HEXA

62. N-acetylgalactosamine-6-sulfatase (keratan sulfate II (core 2-linked), degradation product 8) (MAR07465), EC 3.1.6.4, 3.2.1.18, 3.2.1.23, 3.4.16.5
   H2O + keratan sulfate II (core 2-linked), degradation product 8 -> galactose + keratan sulfate II (core 2-linked), degradation product 9  (lysosome)
   Genes: CTSA and GALNS and GLB1 and NEU1

63. beta-N-acetylhexosaminidase (keratan sulfate II (core 2-linked), degradation product 9) (MAR07466), EC 3.2.1.52
   H2O + keratan sulfate II (core 2-linked), degradation product 9 -> F1alpha + N-acetylglucosamine  (lysosome)
   Genes: HEXB or HEXD or HEXA

64. N-acetylgalactosamine-6-sulfatase (F1alpha) (MAR07467), EC 3.1.6.4, 3.2.1.18, 3.2.1.23, 3.4.16.5
   F1alpha + H2O -> core 6 + galactose  (lysosome)
   Genes: CTSA and GALNS and GLB1 and NEU1

65. core 6 hydrolysis (MAR07468)
   core 6 + H2O -> N-acetylglucosamine + Tn-antigen  (lysosome)

66. alpha-N-acetylgalactosaminidase (Tn-antigen) (MAR07469), EC 3.2.1.49
   H+ + Tn-antigen + UDP -> [protein]-L-serine + UDP-N-acetyl-D-galactosamine  (lysosome)
   Genes: NAGA

67. N-Acetylgalactosaminidase, Alpha- (MAR01524), EC 3.2.1.49
   H+ + Tn-antigen + UDP -> UDP-N-acetyl-D-galactosamine + Protein-Linked Serine Or Threonine Residue (O-Glycosylation Site)  (lysosome)
   Genes: NAGA
   Evidence: PMID 2174888, 2551294

68. glucosamine (N-acetyl)-6-sulfatase (keratan sulfate II (core 2-linked), degradation product 6) (MAR07463), EC 3.1.6.14
   H2O + keratan sulfate II (core 2-linked), degradation product 6 -> H+ + keratan sulfate II (core 2-linked), degradation product 7 + sulfate  (lysosome)
   Genes: GNS

69. beta-N-acetylhexosaminidase (keratan sulfate II (core 2-linked), degradation product 7) (MAR07464), EC 3.2.1.52
   H2O + keratan sulfate II (core 2-linked), degradation product 7 -> keratan sulfate II (core 2-linked), degradation product 8 + N-acetylglucosamine  (lysosome)
   Genes: HEXB or HEXD or HEXA

70. beta-N-acetylhexosaminidase (keratan sulfate II (core 2-linked), degradation product 3) (MAR07459), EC 3.2.1.52
   2 H2O + keratan sulfate II (core 2-linked), degradation product 3 -> H+ + keratan sulfate II (core 2-linked), degradation product 5 + N-acetylglucosamine + sulfate  (lysosome)
   Genes: HEXB or HEXD or HEXA

71. N-acetylgalactosamine-6-sulfatase (keratan sulfate II (core 4-linked)) (MAR07484), EC 3.1.6.4, 3.2.1.18, 3.2.1.23, 3.4.16.5
   H2O + keratan sulfate II (core 4-linked) -> keratan sulfate II (core 4-linked), degradation product 1 + N-acetylneuraminate  (lysosome)
   Genes: CTSA and GALNS and GLB1 and NEU1

72. N-acetylgalactosamine-6-sulfatase (keratan sulfate II (core 4-linked), degradation product 1) (MAR07485), EC 3.1.6.4, 3.2.1.18, 3.2.1.23, 3.4.16.5
   H2O + keratan sulfate II (core 4-linked), degradation product 1 -> H+ + keratan sulfate II (core 4-linked), degradation product 2 + sulfate  (lysosome)
   Genes: CTSA and GALNS and GLB1 and NEU1

73. beta-galactosidase (keratan sulfate II (core 4-linked), degradation product 2) (MAR07486), EC 3.2.1.23
   2 H2O + keratan sulfate II (core 4-linked), degradation product 2 -> 2 galactose + keratan sulfate II (core 4-linked), degradation product 3  (lysosome)
   Genes: CTSA and GALNS and GLB1 and NEU1

74. glucosamine (N-acetyl)-6-sulfatase (keratan sulfate II (core 4-linked), degradation product 3) (MAR07487), EC 3.1.6.14
   H2O + keratan sulfate II (core 4-linked), degradation product 3 -> H+ + keratan sulfate II (core 4-linked), degradation product 4 + sulfate  (lysosome)
   Genes: GNS

75. beta-N-acetylhexosaminidase (keratan sulfate II (core 4-linked), degradation product 4) (MAR07489), EC 3.2.1.52
   2 H2O + keratan sulfate II (core 4-linked), degradation product 4 -> keratan sulfate II (core 2-linked), degradation product 5 + 2 N-acetylglucosamine  (lysosome)
   Genes: HEXB or HEXD or HEXA

76. beta-N-acetylhexosaminidase (keratan sulfate II (core 4-linked), degradation product 3) (MAR07488), EC 3.2.1.52
   3 H2O + keratan sulfate II (core 4-linked), degradation product 3 -> H+ + keratan sulfate II (core 2-linked), degradation product 5 + 2 N-acetylglucosamine + sulfate  (lysosome)
   Genes: HEXB or HEXD or HEXA